CTNNBL1: innate immunity interactions
Curated in InnateDB. Organism: Homo sapiens.

AICDA physically associates with CTNNBL1 (physical association). pull down, epithelial cell, embryonic kidney cell line, PMID 18722174